Reaction: UDP (MNXM1102128) + alpha-D-glucosyllipopolysaccharide (MNXM8284) = UDP-alpha-D-glucose (MNXM1364019) + Lipopolysaccharide (MNXM738757)
Not balanced or not checked.
Compounds:
- UDP (MNXM1102128; chebi:58223), C9H11N2O12P2, charge -3, SMILES O=C1C=CN([C@@H]2O[C@H](COP(=O)([O-])OP(=O)([O-])[O-])[C@@H](O)[C@H]2O)C(=O)N1
- alpha-D-glucosyllipopolysaccharide (MNXM8284; chebi:27516)
- UDP-alpha-D-glucose (MNXM1364019; chebi:58885), C15H22N2O17P2, charge -2, SMILES O=C1C=CN([C@@H]2O[C@H](COP(=O)([O-])OP(=O)([O-])O[C@H]3O[C@H](CO)[C@@H](O)[C@H](O)[C@H]3O)[C@@H](O)[C@H]2O)C(=O)N1
- Lipopolysaccharide (MNXM738757; keggC:C00338)

The same reaction in each source database:
- KEGG: UDP-glucose + Lipopolysaccharide <=> UDP + alpha-D-Glucosyllipopolysaccharide

Names: UDPglucose:arylamine N-D-glucosyltransferase; lipopolysaccharide glucosyltransferase II
EC numbers: 2.4.1.73 (lipopolysaccharide glucosyltransferase II)
Source identifiers: KEGG R01995
MetaNetX MNXR152310
